# HES4
Organism: Homo sapiens
Identifier: Q9HCC6
Protein name: Transcription factor HES-4

Regulation collected from pathway and interaction resources:
- ESR2 (Estrogen receptor beta) regulates transcription of HES4 [PAZAR; PMID 21235772]

Intercellular roles and location: intracellular